FGD3: pathway-derived functional interactions
Reactome functional interaction network. Organism: Homo sapiens.

- FGD3 acts on [catalysis] CDC42, RAC1, RHOA, RHOB, RHOC.